D-Alanine Metabolism (SMP0000791, PW000768)

Organism: Escherichia coli
Category: Metabolite Pathway / Metabolic

Summary
L-Alanine is an essential component of both proteins and Peptidoglycan. Peptidoglycan also contain about three molecules of D-alanine for every L-alanine, comprising of only about 10% of the total alanine synthesized flowing into peptidoglycan. (More info can be found at L-alanine metabolism pathway: PW000788 or SMP0000810) In this pathway, D-amino acid dehydrogenase degrades D-alanine to form pyruvate, pyruvate then serving as a source of carbon for central metabolism. D-alanine can be formed by either biosynthetic alanine racemase or catabolic alanine racemase. D-alanine is required for forming cell wall peptidoglycan (murein). D-alanine is metabolized by ATP driven D-alanine ligase A and B resulting in D-alanyl-D-alanine. This product is incorporated into peptidoglycan biosynthesis.

Steps
1. L-Alanine => D-Alanine; enzyme: L-alanine racemase (dadX, alr)
2. Water + D-Alanine + an electron-transfer quinone => Ammonium + Pyruvic acid + electron-transfer quinol; enzyme: D-amino acid dehydrogenase (dadA)
3. 2 D-Alanine + Adenosine triphosphate => Adenosine diphosphate + D-Alanyl-D-alanine + Phosphate; enzyme: D-alanine ligase (ddlA, ddlB); EC 6.3.2.4
4. Water + 1,6-Anhydrous-N-Acetylmuramyl-tetrapeptide => D-Alanine + 1,6-Anhydrous-N-Acetylmuramyl-tripeptide; enzyme: Murein tetrapeptide carboxypeptidase (ldcA); EC 3.4.17.13

Linked pathways
Aspartate Metabolism (SMP0000809) via L-Alanine; Glycolysis and Pyruvate Dehydrogenase (SMP0000807) via Pyruvic acid; Peptidoglycan Biosynthesis I (SMP0000924) via D-Alanyl-D-alanine; Arginine Metabolism (SMP0000812) via L-Alanine; L-Glutamate Metabolism (SMP0000811) via L-Alanine; Ornithine Metabolism (SMP0000813) via L-Alanine

Proteins
D-amino acid dehydrogenase small subunit (dadA, P0A6J5); D-alanine--D-alanine ligase A (ddlA, P0A6J8); Murein tetrapeptide carboxypeptidase (ldcA, P76008); D-alanine--D-alanine ligase B (ddlB, P07862); Alanine racemase, catabolic (dadX, P29012); Alanine racemase, biosynthetic (alr, P0A6B4)

Metabolites
1,6-Anhydrous-N-Acetylmuramyl-tetrapeptide; 1,6-Anhydrous-N-Acetylmuramyl-tripeptide; Adenosine diphosphate; Adenosine triphosphate; Ammonium; D-Alanine; D-Alanyl-D-alanine; L-Alanine; Phosphate; Pyruvic acid; Water; an electron-transfer quinone; electron-transfer quinol

References
PMID 13292, PMID 1091641, PMID 3528126, PMID 1630901, PMID 9278503, PMID 1993184, PMID 16738553, PMID 7906689, PMID 8905232, PMID 8335265, PMID 8265357, PMID 10428950